Pathway figure: The Integration of Epistasis Network and Functional Interactions in a GWAS Implicates RXR Pathway Genes in the Immune Response to Smallpox Vaccine
Paper: The Integration of Epistasis Network and Functional Interactions in a GWAS Implicates RXR Pathway Genes in the Immune Response to Smallpox Vaccine. Brett A. McKinney, et al. PLoS One. 2016;11(8):e0158016. PMC4981436, F4
Text mining of the figure suggests these Homo sapiens genes: PPARA, PPARG, THRB, THRA, RARA, RXRA, RARB, ESR1, RARG

Caption: Empirical seed was chosen from the top enriched pathway from the epistasis network analysis of the smallpox vaccine GWAS. Variants in RXRA (purple node) have been previously associated with variation in smallpox vaccination response using an epistasis network centrality approach.
